Complex: GLUK1-GLUK2-GLUK3-GLUK4 glutamate ionotropic kainate-type receptor complex
Organism: Homo sapiens
Complex Portal accession: CPX-8634
Also called: GRIK1/2/3/4 receptor complex; GluK1/K2/K3/K4 receptor complex; KAR receptor complex; Glutamate receptor complex
Assembly: Heterotetramer

An ionotropic glutamate receptor which localizes either post-synaptically to drive synaptic depolarization or pre-synaptically to regulate neurotransmitter release. Belonging to the kainate-type glutamate receptors (KARs) sub-family, GluKs are ligand-gated cation channels activated by the neurotransmitter l-glutamate. GluKs play complex roles in neural development and CNS function.

Properties: Binding to L-glutamate results in a conformational change which leads to the opening of the cation channel. This causes the conversion of a chemical signal into an electrical impulse and an influx of calcium and sodium ions, leading to membrane depolarization. The receptor then desensitizes rapidly and enters a transient inactive state, characterized by the presence of the bound agonist. GLUK4 is an obligate heterotetramer which requires GluKs 1-3 to reach the neuronal surface. Possible GluK1/K2/K3/K4 tetramer formations may include: GluK3/K1/K2/K4, GluK1/K3/K2/K4, GluK3/K2/K1/K4, GluK2/K1/K3/K4 and GluK4/K3/K1/K2.

Gene Ontology: kainate selective glutamate receptor complex (GO:0032983); glutamatergic synapse (GO:0098978); glutamate receptor signaling pathway (GO:0007215); glutamate binding (GO:0016595); kainate selective glutamate receptor activity (GO:0015277)

Components:
GRIK1 (Glutamate receptor ionotropic, kainate 1, UniProt P39086), 1 copy
GRIK2 (Glutamate receptor ionotropic, kainate 2, UniProt Q13002), 1 copy
GRIK3 (Glutamate receptor ionotropic, kainate 3, UniProt Q13003), 1 copy
GRIK4 (Glutamate receptor ionotropic, kainate 4, UniProt Q16099), 1 copy

Evidence: biological system reconstruction evidence based on paralogy evidence used in manual assertion (ECO:0005546)
References: PMID 34706237